polycystin 1
KEGG ortholog K04985
Symbol: PKD1

Diseases:
  Polycystic kidney disease (H00542)

Functional classification:
  KEGG Orthology (KO) > Brite Hierarchies > Protein families: signaling and cellular processes > Cilium and associated proteins
  KEGG Orthology (KO) > Brite Hierarchies > Protein families: signaling and cellular processes > Cytoskeleton proteins
  KEGG Orthology (KO) > Brite Hierarchies > Protein families: signaling and cellular processes > Ion channels
  KEGG Orthology (KO) > Brite Hierarchies > Protein families: signaling and cellular processes > Lectins
  Cilium and associated proteins > Primary cilia and associated proteins > Other primary cilia associated proteins
  Cytoskeleton proteins > Eukaryotic cytoskeleton proteins > Intermediate filaments > Intermediate filament-binding proteins
  Ion channels > Voltage-gated cation channels > Transient receptor potential channel (TRP)
  Lectins > C-Type lectins > Others

Genes in model organisms:
  Homo sapiens (human): PKD1
  Mus musculus (house mouse): Pkd1
  Caenorhabditis elegans (nematode): lov-1
  Rattus norvegicus (rat): Pkd1
  Danio rerio (zebrafish): pkd1a, pkd1b

Cross-references:
  GO: 0005262
  TC: 1.A.5.1.1

References:
  Qian F et al. Cleavage of polycystin-1 requires the receptor for egg jelly domain and is disrupted by human autosomal-dominant polycystic kidney disease 1-associated mutations. Proc Natl Acad Sci U S A 99:16981-6 (2002) doi:10.1073/pnas.252484899
